TIPRL
Organism: Homo sapiens
Identifier: O75663
Protein name: TIP41-like protein

Regulation collected from pathway and interaction resources:
- AR (Androgen receptor) regulates transcription of TIPRL [HTRIdb; PMID 20610535]
- FOXP3 (Forkhead box protein P3) regulates transcription of TIPRL [HTRIdb; PMID 20554955]
- Binding partners, no direction known: PPP4C [HINT, IntAct, SPIKE; PMID 16085932, 17353931, 17384681, 18614045, 27880917, 17145710]; PPP6C [HINT, IntAct; PMID 16085932, 17384681, 24255178]

Intercellular roles and location: intracellular